Text mining of the figure suggests these Homo sapiens genes: SLC3A2, SLC7A11, GPX4, CD36, CD4

Caption: Ferroptosis in Tumor Immunity. Ferroptosis enhances the release of HMGB1 and ATP from tumor cells, boosting proliferation, activation, and immunogenicity of dendritic cells (DCs). Activated CD8+ T cells secrete IFN-γ, which downregulates the expression of system Xc- subunits SLC3A2 and SLC7A11 in cancer cells, increases lipid peroxidation, and heightens sensitivity to ferroptosis. Increased expression of CD36 on tumor-infiltrating CD8+ T cells promotes fatty acid uptake via a CD36-dependent pathway, leading to accumulation of intracellular lipid peroxides and promoting ferroptosis. Ferroptotic tumor cells induce M1 polarization of macrophages, releasing TNF to enhance inflammation and immune response. Tumor-associated neutrophils (TANs) transfer granules containing peroxidases to tumor cells, causing accumulation of iron-dependent lipid peroxides and inducing ferroptosis
Paper: Targeting regulated cell death: Apoptosis, necroptosis, pyroptosis, ferroptosis, and cuproptosis in anticancer immunity. Ziyu Guo, et al. J Transl Int Med. 2025 Mar 19;13(1). PMC11921819, F4
Pathway figure: Ferroptosis in Tumor Immunity
